Proposed model of miR-1224-5p-induced EMT via targeting SP1-mediated NFKB signaling pathway in CRC cells
MicroRNA-1224-5p Inhibits Metastasis and Epithelial-Mesenchymal Transition in Colorectal Cancer by Targeting SP1-Mediated NF-κB Signaling Pathways. Jie Li, et al. Front Oncol. 2020;10:294. PMC7083241, F11

Proposed model of miR-1224-5p-induced EMT via targeting SP1-mediated NF-κB signaling pathway in CRC cells.
